Dual 3',5'-cyclic-AMP and -GMP phosphodiesterase 11A (gene PDE11A, UniProt Q9HCR9, HMDBP04379, locus 2q31.2); also called cAMP and cGMP phosphodiesterase 11A

Organism: Homo sapiens
EC: 3.1.4.35, 3.1.4.53
Location: Cytoplasm; cytosol
General function: Involved in catalytic activity
Specific function: Plays a role in signal transduction by regulating the intracellular concentration of cyclic nucleotides cAMP and cGMP. Catalyzes the hydrolysis of both cAMP and cGMP to 5'-AMP and 5'-GMP, respectively.
Domains: PDEase_I (PF00233), GAF (PF01590)

Reactions
Guanosine 3',5'-cyclic phosphate + Water = Guanosine monophosphate (experimental data)
Adenosine 3',5'-cyclic phosphate + Water = Adenosine monophosphate (experimental data)
Cyclic AMP + Water = Adenosine monophosphate (experimental data; R00191)
Cyclic GMP + Water = Guanosine monophosphate (experimental data; R01234)

Pathways
Morphine addiction (map05032); Purine metabolism (map00230)

Associated metabolites
Cyclic AMP; Adenosine monophosphate; Cyclic GMP; Guanosine monophosphate; Water; Sildenafil; Tadalafil (PMID 19641165, 17696499)

Gene Ontology
Biological process: signal transduction; blood coagulation; cAMP catabolic process; cGMP catabolic process
Cellular component: cytosol; perikaryon
Function: hydrolase activity, acting on ester bonds; catalytic activity; hydrolase activity; phosphoric ester hydrolase activity; phosphoric diester hydrolase activity; cyclic-nucleotide phosphodiesterase activity; 3',5'-cyclic-nucleotide phosphodiesterase activity
Molecular function: metal ion binding; 3',5'-cyclic-GMP phosphodiesterase activity; cGMP binding; cAMP binding; cGMP-stimulated cyclic-nucleotide phosphodiesterase activity
Process: biological regulation; regulation of biological process; regulation of cellular process; signal transduction

References
PMID 15815621, PMID 15489334, PMID 16330539, PMID 10906126, PMID 10725373, PMID 11050148, PMID 11121118, PMID 15800651, PMID 16079899, PMID 16767104